Regulon: ScrR2 regulon
Species: Bacillus halodurans C-125
Database: RegPrecise 3
Biological process: Sucrose utilization
Effector: Sucrose-6-phosphate
Regulator family: LacI
Regulator locus tag: BH1855
Regulog: ScrR2 - Bacillales
Regulator type: Transcription factor
Regulation mode: repressor
Size: 3 genes in 1 operons
Method: comparative genomics reconstruction; positions are relative to the first gene's start codon

Regulated operons:
Operon scrA-scrK-scrB
  Sites: GAATGGAACCGGTTCCTAAA at -97 (score 6.1); TTGTGGAACCGGTTCCTAAA at -48 (score 7)
  scrA (BH1856): Sucrose-specific PTS, IIBC component (EC 2.7.1.69)
  scrK (BH1857): Fructokinase (EC 2.7.1.4)
  scrB (BH1858): Sucrose-6-phosphate hydrolase (EC 3.2.1.26)
